L-arginine biosynthesis in Mycobacterium leprae (strain Br4923)

Class: Amino-acid biosynthesis

Regulator: Arginine repressor, gene argR (MLBr01411), UniProt B8ZRK7
  Location: Cytoplasm
  Function: Regulates arginine biosynthesis genes.

Sub-pathway: L-arginine from L-ornithine and carbamoyl phosphate
Step 3 of 3: Argininosuccinate lyase, gene argH (MLBr01413), UniProt B8ZRK9, EC 4.3.2.1
  2-(N(omega)-L-arginino)succinate = fumarate + L-arginine [RHEA:24020]
  Location: Cytoplasm
  Evidence for the pathway: by sequence model

Sub-pathway: N(2)-acetyl-L-ornithine from L-glutamate
Step 3 of 4: N-acetyl-gamma-glutamyl-phosphate reductase, gene argC (MLBr01406), UniProt B8ZRK2, EC 1.2.1.38
  N-acetyl-L-glutamate 5-semialdehyde + phosphate + NADP(+) = N-acetyl-L-glutamyl 5-phosphate + NADPH + H(+) [RHEA:21588]
  Location: Cytoplasm
  Evidence for the pathway: by sequence model
